Relations of Homo sapiens LRMDA in Comparative Toxicogenomics Database, through Pathway Commons

LRMDA is affected by Arsenic [PMID 25304211]; FR900359 [PMID 37730182]; Lasiocarpine [PMID 32234424, 35690182]; N(alpha)-methyl-L-tryptophan [PMID 31054353]; N-Nitrosopyrrolidine [PMID 32234424, 35690182]; O-methyleugenol [PMID 32234424, 35690182]; aflatoxin B1 [PMID 20106945, 21641981, 22100608, 27153756, 30157460, 32234424 and 1 more]; aristolochic acid A [PMID 33212167]; benzo[a]pyrene [PMID 20064835, 20106945, 21632981, 21871943, 22316170, 26238291 and 4 more]; benzo[a]pyrene diol epoxide I [PMID 26238291]; benzo[e]pyrene [PMID 30157460]; bis(2-chloroethyl) sulfide [PMID 25102026]; bisphenol A [PMID 31601247]; cisplatin [PMID 27594783]; clothianidin [PMID 35690182]; copper(II) sulfate [PMID 19549813]; cyclosporin A [PMID 25562108]; entinostat [PMID 27188386]; ethanol [PMID 35690182]; fulvestrant [PMID 31601247]; methapyrilene [PMID 30157460]; paracetamol [PMID 29067470]; perfluorooctanoic acid [PMID 35690182]; pirinixic acid [PMID 35690182]; quercetin [PMID 21632981, 30152185].
LRMDA is affected by silicon dioxide [PMID 25895662]; valproic acid [PMID 23179753, 24383497, 25979313, 28001369, 29154799]; vorinostat [PMID 27188386].